Reaction: 2,5-Dichlorohydroquinone + FADH2 + Oxygen <=> 5-Chloro-2-hydroxy-p-benzoquinone + FAD + H2O + Cl-
KEGG reaction R05446

[Equation]
2,5-Dichlorohydroquinone + FADH2 + Oxygen <=> 5-Chloro-2-hydroxy-p-benzoquinone + FAD + H2O + Cl-

[Compounds]
- H2O (C00001, H2O)
- Oxygen (C00007, O2)
- FAD (C00016, C27H33N9O15P2)
- Cl- (C00698, Cl)
- FADH2 (C01352, C27H35N9O15P2)
- 2,5-Dichlorohydroquinone (C06600, C6H4Cl2O2)
- 5-Chloro-2-hydroxy-p-benzoquinone (C21105, C6H3ClO3)

[Substrate-product pairs]
- FAD / FADH2 (RC00126)
- 2,5-Dichlorohydroquinone / 5-Chloro-2-hydroxy-p-benzoquinone (RC03350)

[Pathways]
- Chlorocyclohexane and chlorobenzene degradation (map00361)
- Metabolic pathways (map01100)
- Microbial metabolism in diverse environments (map01120)

[Enzymes]
- (EC 1.14.14.-)

[Orthologs]
- flavin reductase (tftC, tcpX, K15245)
- chlorophenol-4-monooxygenase (tftD, K15246)

[Comment]
- chlorophenol 4-monooxygenase
